A drug group

Class
  Antiviral
  DG03107  Anti-HIV agent
  DG01647  HIV protease inhibitor

The drug group described above: Tipranavir
KEGG drug group DG00658

Members
  D08605  Tipranavir (INN)
  D03843  Tipranavir disodium (USAN)

Comment
  ATC code: J05AE09
